EC 3.4.24.86: ADAM 17 endopeptidase (BRENDA) (part 5 of 14)
Reaction: Narrow endopeptidase specificity. Cleaves Pro-Leu-Ala-Gln-Ala-/-Val-Arg-Ser-Ser-Ser in the membrane-bound, 26-kDa form of tumor necrosis factor alpha (TNFalpha). Similarly cleaves other membrane-anchored, cell-surface proteins to 'shed' the extracellular domains
Inhibitors (-) in Homo sapiens: (S)-4-(2-((3S,5S,7S)-adamantan-1-yl)ethyl)-1-((S)-1-(4-hydroxyphenyl)-3-((S)-2-(((R)-6-(naphthalen-2-ylmethyl)-2,3-dioxopiperazin-1-yl)methyl)pyrrolidin-1-yl)propan-2-yl)-5-(naphthalen-2-ylmethyl)piperazine-2,3-dione [Knapinska 2015]; (S)-4-(2-((3S,5S,7S)-adamantan-1-yl)ethyl)-5-(4-hydroxybenzyl)-1-((S)-1-(4-hydroxyphenyl)-3-((S)-2-(((R)-6-(naphthalen-2-ylmethyl)-2,3-dioxopiperazin-1-yl)methyl)pyrrolidin-1-yl)propan-2-yl)-piperazine-2,3-dione [Knapinska 2015]; (S)-4-(2-((3S,5S,7S)-adamantan-1-yl)ethyl)-5-butyl-1-((S)-1-((S)-2-(((S)-2,3-dioxo-6-propylpiperazin-1-yl)methyl)pyrrolidin-1-yl)-3-(4-hydroxyphenyl)propan-2-yl)piperazine-2,3-dione [Knapinska 2015]; (S)-4-(2-(adamantan-1-yl)ethyl)-5-butyl-1-((S)-1-(4-hydroxyphenyl)-3-((S)-2-(((R)-6-(naphthalen-2-ylmethyl)-2,3-dioxopiperazin-1-yl)methyl)pyrrolidin-1-yl)propan-2-yl)piperazine-2,3-dione [Knapinska 2015]; (S)-4-(2-(adamantan-1yl)ethyl)-1-((S)-1-((S)-2-(((S)-6-benzyl-2,3-dioxopiperazin-1-yl)methyl)pyrrolidin-1-yl)-3-phenylpropan-2-yl)-5-(4-hydroxybenzyl)piperazine-2,3-dione [Knapinska 2015]; (S)-4-(cyclobutylmethyl)-1-((S)-1-((S)-2-(((S)-2,3-dioxo-6-propylpiperazin-1-yl)methyl)pyrrolidin-1-yl)-3-(4-hydroxyphenyl)propan-2-yl)-5-(4-hydroxybenzyl)piperazine-2,3-dione [Knapinska 2015]; (S)-4-(cyclohexylmethyl)-1-((S)-1-((S)-2-(((S)-2,3-dioxo-6-propylpiperazin-1-yl)methyl)pyrrolidin-1-yl)-3-(4-hydroxyphenyl)propan-2-yl)-5-(4-hydroxybenzyl)piperazine-2,3-dione [Knapinska 2015]; (S)-4-(cyclopentylmethyl)-1-((S)-1-((S)-2-(((S)-2,3-dioxo-6-propylpiperazin-1-yl)methyl)pyrrolidin-1-yl)-3-(4-hydroxyphenyl)propan-2-yl)-5-(4-hydroxybenzyl)piperazine-2,3-dione [Knapinska 2015]; (S)-5-benzyl-1-((R)-1-((S)-2-(((S)-6-benzyl-2,3-dioxopiperazin-1-yl)methyl)pyrrolidin-1-yl)-3-cyclohexylpropan-2-yl)-4-phenethylpiperazine-2,3-dione [Knapinska 2015]; (S)-5-benzyl-1-((R)-1-cyclohexyl-3-((S)-2-(((S)-2,3-dioxo-6-propylpiperazin-1-yl)methyl)pyrrolidin-1-yl)propan-2-yl)-4-phenethylpiperazine-2,3-dione [Knapinska 2015]; INCB3619 [Knapinska 2015]; marimastat [Knapinska 2015]; Cys-Gln-Val (tripeptide Cys-Gln-Val shows about 50%, 30% and 25% residual activity at 0.0005, 0.00005 and 0.000005 mM, respectively) [Udechukwu 2017]; Gln-Cys-Ala (tripeptide Gln-Cys-Ala shows about 35%, 20% and 22% residual activity at 0.0005, 0.00005 and 0.000005 mM, respectively) [Udechukwu 2017]; Gln-Cys-Val (tripeptide Gln-Cys-Val shows about 45%, 28% and 10% residual activity at 0.0005, 0.00005 and 0.000005 mM, respectively) [Udechukwu 2017]
Inhibitors (-) in Homo sapiens: Gln-Val-Cys (tripeptide Gln-Val-Cys shows about 59%, 40% and 8% residual activity at 0.0005, 0.00005 and 0.000005 mM, respectively) [Udechukwu 2017]; the enzyme is not inhibited by 0.005 mM glutathione [Udechukwu 2017]; TAPI-1 (TAPI-1 inhibits 19% and 45% of enzyme activity at 0.0001 and 0.0001 mM, respectively) [Udechukwu 2017]
Ki in Homo sapiens: 5 mM for NaCl [Milla 1999]; 0.00000014 mM for (1R,2S)-1-[3-fluoro-4-[(2-phenylquinolin-4-yl)methoxy]benzyl]-N2-hydroxycyclopropane-1,2-dicarboxamide [Mazzola 2008]; 0.00000014 mM for (1R,2S)-1-[3-fluoro-4-[(2-pyridin-3-ylquinolin-4-yl)methoxy]benzyl]-N2-hydroxycyclopropane-1,2-dicarboxamide [Mazzola 2008]; 0.00000015 mM for (1R,2S)-1-[3-fluoro-4-[(2-pyrrolidin-1-ylquinolin-4-yl)methoxy]benzyl]-N2-hydroxycyclopropane-1,2-dicarboxamide [Mazzola 2008]; 0.00000015 mM for (1R,2S)-1-(3-fluoro-4-[[2-(1-methyl-1H-pyrazol-5-yl)quinolin-4-yl]methoxy]benzyl)-N2-hydroxycyclopropane-1,2-dicarboxamide [Mazzola 2008]; 0.00000018 mM for (1R,2S)-N2-hydroxy-1-[4-[(2-phenylquinolin-4-yl)methoxy]benzyl]cyclopropane-1,2-dicarboxamide [Mazzola 2008]; 0.00000021 mM for (1R,2S)-1-[3-fluoro-4-[(2-morpholin-4-ylquinolin-4-yl)methoxy]benzyl]-N2-hydroxycyclopropane-1,2-dicarboxamide [Mazzola 2008]; 0.00000025 mM for (1S,2R)-N-hydroxy-2-[[(3S)-3-hydroxypyrrolidin-1-yl]carbonyl]-2-[4-[(2-phenylquinolin-4-yl)methoxy]benzyl]cyclopropanecarboxamide [Mazzola 2008]; 0.00000028 mM for (1R,2S)-N2-hydroxy-N1,N1-dimethyl-1-[4-[(2-phenylquinolin-4-yl)methoxy]benzyl]cyclopropane-1,2-dicarboxamide [Mazzola 2008]; 0.0000003 mM for (1S,2R)-N-hydroxy-2-[[(2S)-2-(hydroxymethyl)pyrrolidin-1-yl]carbonyl]-2-[4-[(2-phenylquinolin-4-yl)methoxy]benzyl]cyclopropanecarboxamide [Mazzola 2008]; 0.00000036 mM for (1R,2S)-1-[3-fluoro-4-[(2-phenylquinolin-4-yl)methoxy]benzyl]-N2-hydroxy-N1,N1-dimethylcyclopropane-1,2-dicarboxamide [Mazzola 2008]; 0.00000038 mM for (1S,2R)-2-[[(3R)-3-(dimethylamino)pyrrolidin-1-yl]carbonyl]-N-hydroxy-2-[4-[(2-phenylquinolin-4-yl)methoxy]benzyl]cyclopropanecarboxamide [Mazzola 2008]; 0.00000054 mM for (1S,2R)-2-[[(3S)-3-(dimethylamino)pyrrolidin-1-yl]carbonyl]-N-hydroxy-2-[4-[(2-phenylquinolin-4-yl)methoxy]benzyl]cyclopropanecarboxamide [Mazzola 2008]; 0.00000063 mM for (1R,2S)-N2-hydroxy-1-[4-[(2-phenylquinolin-4-yl)methoxy]benzyl]-N1-(piperidin-4-ylmethyl)cyclopropane-1,2-dicarboxamide [Mazzola 2008]; 0.00000076 mM for (1R,2S)-1-(3-fluoro-4-[[2-(methylamino)quinolin-4-yl]methoxy]benzyl)-N2-hydroxycyclopropane-1,2-dicarboxamide [Mazzola 2008]; 0.000001 mM for (1R,2S)-1-[4-[(2-ethylquinolin-4-yl)methoxy]benzyl]-N2-hydroxycyclopropane-1,2-dicarboxamide [Mazzola 2008]; 0.000002 mM for ethyl (1R,2S)-1-[4-[(2-ethylquinolin-4-yl)methoxy]benzyl]-2-(hydroxycarbamoyl)cyclopropanecarboxylate [Mazzola 2008]; 0.000003 mM for (1R,2S)-N2-hydroxy-1-[4-[(2-methylquinolin-4-yl)methoxy]benzyl]cyclopropane-1,2-dicarboxamide [Mazzola 2008, Zhu 2008]
Ki in Homo sapiens: 0.000003 mM for ethyl (1R,2S)-2-(hydroxycarbamoyl)-1-(4-[[2-(trifluoromethyl)quinolin-4-yl]methoxy]benzyl)cyclopropanecarboxylate [Mazzola 2008]; 0.000004 mM for (1S,2S)-2-((S)-cyano(4-((2-phenylquinolin-4-yl)methoxy)phenyl)methyl)-N-hydroxycyclopropanecarboxamide [Mazzola 2008]; 0.000005 mM for ethyl (1R,2S)-1-[3-fluoro-4-[(2-methylquinolin-4-yl)methoxy]benzyl]-2-(hydroxycarbamoyl)cyclopropanecarboxylate [Mazzola 2008]; 0.000006 mM for ethyl (1R,2S)-2-(hydroxycarbamoyl)-1-[4-[(2-methylquinolin-4-yl)methoxy]benzyl]cyclopropanecarboxylate [Mazzola 2008]; 0.000012 mM for ethyl (1R,2S)-2-(hydroxycarbamoyl)-1-[4-[(2-phenylquinolin-4-yl)methoxy]benzyl]cyclopropanecarboxylate [Mazzola 2008]; 0.000018 mM for ethyl (1R,2S)-2-(hydroxycarbamoyl)-1-(4-[[2-(2-methylpropyl)quinolin-4-yl]methoxy]benzyl)cyclopropanecarboxylate [Mazzola 2008]; 0.000022 mM for ethyl (1R,2S)-2-(hydroxycarbamoyl)-1-[4-[(2-pyridin-3-ylquinolin-4-yl)methoxy]benzyl]cyclopropanecarboxylate [Mazzola 2008]; 0.000037 mM for ethyl (1R,2S)-2-(hydroxycarbamoyl)-1-[4-[(2-phenylpyridin-4-yl)methoxy]benzyl]cyclopropanecarboxylate [Mazzola 2008]; 0.000158 mM for ethyl (1R,2S)-1-[3-chloro-4-[(2-methylquinolin-4-yl)methoxy]benzyl]-2-(hydroxycarbamoyl)cyclopropanecarboxylate [Mazzola 2008]; 0.000381 mM for ethyl (1R,2S)-1-[3-bromo-4-[(2-methylquinolin-4-yl)methoxy]benzyl]-2-(hydroxycarbamoyl)cyclopropanecarboxylate [Mazzola 2008]; 0.000001 mM for (1R,2S)-N2-hydroxy-N1,N1-dimethyl-1-[4-[(2-methylquinolin-4-yl)methoxy]benzyl]cyclopropane-1,2-dicarboxamide [Zhu 2008]; 0.000005 mM for 1-methylethyl (1R,2R)-2-(hydroxycarbamoyl)-1-[3-[(2-methylquinolin-4-yl)methoxy]phenyl]cyclopropanecarboxylate [Zhu 2008]; 0.000008 mM for 2-[3-(2-methylquinolin-4-yl)methoxyphenyl]-2-trans-carbomethoxylcyclopropane hydroxyamic acid [Zhu 2008]; 0.000008 mM for (1R,2R)-2-trans-carboisopropoxyl-2-[3-(2-methylquinolin-4-yl)methoxylphenyl]cyclopropane hydroxyamic acid [Zhu 2008]; 0.000009 mM for (1R,2R)-N1-cyclohexyl-N2-hydroxy-1-[3-[(2-methylquinolin-4-yl)methoxy]phenyl]cyclopropane-1,2-dicarboxamide [Zhu 2008]; 0.000011 mM for (1R,2R)-N2-hydroxy-1-[3-[(2-methylquinolin-4-yl)methoxy]phenyl]-N1-phenylcyclopropane-1,2-dicarboxamide [Zhu 2008]; 0.000011 mM for (1R,2R)-2-[3-(3,4-dichlorobenzyloxy)phenyl]-2-trans-carbomethoxylcyclopropane hydroxamic acid [Zhu 2008]; 0.000012 mM for (1S,2R)-N-hydroxy-2-{4-[(2-imino-1,2-dihydroquinolin-4-yl)methoxy]benzyl}-2-(methoxycarbonyl)cyclopropanecarboximidic acid [Zhu 2008]; 0.000014 mM for (1R,2S)-N2-hydroxy-N1-methyl-1-[4-[(2-methylquinolin-4-yl)methoxy]benzyl]cyclopropane-1,2-dicarboxamide [Zhu 2008]
Ki in Homo sapiens: 0.000016 mM for ethyl (1R,2R)-2-(hydroxycarbamoyl)-1-[3-[(2-methylquinolin-4-yl)methoxy]phenyl]cyclopropanecarboxylate [Zhu 2008]; 0.000018 mM for methyl (1R,2R)-2-(hydroxycarbamoyl)-1-(3-[[4-(trifluoromethyl)benzyl]oxy]phenyl)cyclopropanecarboxylate [Zhu 2008]; 0.00005 mM for methyl (1R,2R)-1-[3-(2-[3-[(1Z)-buta-1,3-dien-1-yl]phenyl]ethoxy)phenyl]-2-(hydroxycarbamoyl)cyclopropanecarboxylate [Zhu 2008]; 0.00005 mM for methyl (1R,2R)-1-[3-[(4-chlorobenzyl)oxy]phenyl]-2-(hydroxycarbamoyl)cyclopropanecarboxylate [Zhu 2008]; 0.00006 mM for methyl (1R,2R)-2-(hydroxycarbamoyl)-1-[3-(2-naphthalen-2-ylethoxy)phenyl]cyclopropanecarboxylate [Zhu 2008]; 0.00007 mM for methyl (1R,2R)-2-(hydroxycarbamoyl)-1-(3-[[3-(trifluoromethyl)benzyl]oxy]phenyl)cyclopropanecarboxylate [Zhu 2008]; 0.00007 mM for methyl (1R,2R)-2-(hydroxycarbamoyl)-1-[3-(naphthalen-2-yloxy)phenyl]cyclopropanecarboxylate [Zhu 2008]; 0.00008 mM for (1R,2S)-1-[4-(but-2-yn-1-yloxy)benzyl]-N2-hydroxycyclopropane-1,2-dicarboxamide [Zhu 2008]; 0.00008 mM for N-[(4S,5S,7R)-2-[7-(1-benzylpiperidin-4-yl)]methylcarbamoyl-5-hydroxy-2-methyloct-4-yl]-N'-[(R)-1-(4-fluorophenyl)ethyl]-5-[methyl(methylsulfonyl)amino]isophthalamide [Zhu 2008]; 0.0001 mM for (1R,2R)-N2-hydroxy-N1-methyl-1-[3-[(2-methylquinolin-4-yl)methoxy]phenyl]cyclopropane-1,2-dicarboxamide [Zhu 2008]; 0.00011 mM for methyl (1R,2R)-2-(hydroxycarbamoyl)-1-[3-[(3-methoxybenzyl)oxy]phenyl]cyclopropanecarboxylate [Zhu 2008]; 0.00013 mM for methyl (1R,2S)-1-[4-[(3,4-dichlorobenzyl)oxy]benzyl]-2-(hydroxycarbamoyl)cyclopropanecarboxylate [Zhu 2008]; 0.00014 mM for methyl (1R,2R)-2-(hydroxycarbamoyl)-1-[3-(4-methylphenoxy)phenyl]cyclopropanecarboxylate [Zhu 2008]; 0.00014 mM for (1R,2R)-2-trans-N-benzylaminocarbonyl-2-[3-(2-methylquinolin-4-yl)methoxylphenyl]cyclopropane hydroxyamic acid [Zhu 2008]; 0.00019 mM for 2-(3-benzyloxyphenyl)-2-trans-carbomethoxylcyclopropane hydroxyamic acid [Zhu 2008]; 0.00024 mM for methyl (1R,2R)-2-(hydroxycarbamoyl)-1-[3-(2-methylphenoxy)phenyl]cyclopropanecarboxylate [Zhu 2008]; 0.00026 mM for methyl (1R,2S)-1-[4-[(2-chlorobenzyl)oxy]benzyl]-2-(hydroxycarbamoyl)cyclopropanecarboxylate [Zhu 2008]; 0.00029 mM for methyl (1R,2R)-2-(hydroxycarbamoyl)-1-[3-(2-phenylethoxy)phenyl]cyclopropanecarboxylate [Zhu 2008]; 0.00036 mM for (1R,2S)-1-[4-(benzyloxy)benzyl]-N2-hydroxycyclopropane-1,2-dicarboxamide [Zhu 2008]; 0.00042 mM for methyl (1R,2S)-1-[4-(but-2-yn-1-yloxy)benzyl]-2-(hydroxycarbamoyl)cyclopropanecarboxylate [Zhu 2008]
Ki in Homo sapiens: 0.0007 mM for 2-[3-(2-methylquinolin-4-yl)methoxylphenyl]-2-trans-carboxamidocyclopropane hydroxyamic acid [Zhu 2008]; 0.0008 mM for methyl (1R,2S)-1-[4-(benzyloxy)benzyl]-2-(hydroxycarbamoyl)cyclopropanecarboxylate [Zhu 2008]; 0.0009 mM for methyl (1R,2R)-1-[3-(cyclohexylmethoxy)phenyl]-2-(hydroxycarbamoyl)cyclopropanecarboxylate [Zhu 2008]; 0.0011 mM for (1R,2R)-2-(3-phenoxylphenyl)-2-trans-carbomethoxylcyclopropane hydroxamic acid [Zhu 2008]; 0.0012 mM for methyl (1R,2R)-1-[3-(benzyloxy)phenyl]-2-(hydroxycarbamoyl)cyclopropanecarboxylate [Zhu 2008]; 0.0016 mM for methyl (1R,2R)-1-[3-(but-2-yn-1-yloxy)phenyl]-2-(hydroxycarbamoyl)cyclopropanecarboxylate [Zhu 2008]; 0.0027 mM for (1R,2R)-N2-hydroxy-N1,N1-dimethyl-1-[3-[(2-methylquinolin-4-yl)methoxy]phenyl]cyclopropane-1,2-dicarboxamide [Zhu 2008]; 0.003 mM for (1R,2R)-N1-benzyl-N2-hydroxy-N1-methyl-1-[3-[(2-methylquinolin-4-yl)methoxy]phenyl]cyclopropane-1,2-dicarboxamide [Zhu 2008]; 0.003 mM for methyl (1R,2R)-2-(hydroxycarbamoyl)-1-(3-methoxyphenyl)cyclopropanecarboxylate [Zhu 2008]; 0.003 mM for methyl (1R,2R)-2-(hydroxycarbamoyl)-1-[3-(naphthalen-2-ylmethoxy)phenyl]cyclopropanecarboxylate [Zhu 2008]; 0.0031 mM for ethyl (1R,2S)-2-(hydroxycarbamoyl)-1-(4-phenoxybenzyl)cyclopropanecarboxylate [Zhu 2008]; 0.005 mM for (1R,2R)-N-hydroxy-2-[(4-methylpiperazin-1-yl)carbonyl]-2-[3-[(2-methylquinolin-4-yl)methoxy]phenyl]cyclopropanecarboxamide [Zhu 2008]; 0.026 mM for methyl (1R,2S)-1-[4-(cyclohexylmethoxy)benzyl]-2-(hydroxycarbamoyl)cyclopropanecarboxylate [Zhu 2008]; 0.1 mM for methyl (1R,2S)-2-(hydroxycarbamoyl)-1-[4-(2-naphthalen-1-ylethoxy)benzyl]cyclopropanecarboxylate [Zhu 2008]; 0.1 mM for methyl (1R,2S)-2-(hydroxycarbamoyl)-1-[4-(2-naphthalen-2-ylethoxy)benzyl]cyclopropanecarboxylate [Zhu 2008]; 0.0000001 mM for (5R)-5-[4-(5-chloro-6-oxo-1,6-dihydropyridin-3-yl)phenyl]-5-[(6-fluoro-1-oxo-1,3-dihydro-2H-isoindol-2-yl)methyl]imidazolidine-2,4-dione (pH and temperature not specified in the publication) [Yu 2010]; 0.0000002 mM for (5R)-5-[(6-fluoro-1-oxo-1,3-dihydro-2H-isoindol-2-yl)methyl]-5-[4-(6-oxo-1,6-dihydropyridin-3-yl)phenyl]imidazolidine-2,4-dione (pH and temperature not specified in the publication) [Yu 2010]; 0.0000005 mM for (5R)-5-[(6-methoxy-1-oxo-1,3-dihydro-2H-isoindol-2-yl)methyl]-5-[4-(pyridin-2-yl)phenyl]imidazolidine-2,4-dione (pH and temperature not specified in the publication) [Yu 2010]; 0.0000005 mM for (5R)-5-[4-(3,5-dimethyl-1,2-oxazol-4-yl)phenyl]-5-[(6-fluoro-1-oxo-1,3-dihydro-2H-isoindol-2-yl)methyl]imidazolidine-2,4-dione (pH and temperature not specified in the publication) [Yu 2010]
Ki in Homo sapiens: 0.0000005 mM for (5R)-5-[(6-methoxy-1-oxo-1,3-dihydro-2H-isoindol-2-yl)methyl]-5-[4-(2-methylpyridin-4-yl)phenyl]imidazolidine-2,4-dione (pH and temperature not specified in the publication) [Yu 2010]; 0.0000006 mM for (5R)-5-[(6-methoxy-1-oxo-1,3-dihydro-2H-isoindol-2-yl)methyl]-5-[4-(pyridin-4-yl)phenyl]imidazolidine-2,4-dione (pH and temperature not specified in the publication) [Yu 2010]; 0.0000006 mM for (5R)-5-[(6-methoxy-1-oxo-1,3-dihydro-2H-isoindol-2-yl)methyl]-5-[4-(1,3-thiazol-2-yl)phenyl]imidazolidine-2,4-dione (pH and temperature not specified in the publication) [Yu 2010]; 0.0000008 mM for (5S)-5-(4-fluorophenyl)-5-[(6-methoxy-1-oxo-1,3-dihydro-2H-isoindol-2-yl)methyl]imidazolidine-2,4-dione (pH and temperature not specified in the publication) [Yu 2010]; 0.0000008 mM for (5R)-5-[(6-methoxy-1-oxo-1,3-dihydro-2H-isoindol-2-yl)methyl]-5-[4-(pyridin-3-yl)phenyl]imidazolidine-2,4-dione (pH and temperature not specified in the publication) [Yu 2010]; 0.0000008 mM for (5R)-5-[(6-fluoro-1-oxo-1,3-dihydro-2H-isoindol-2-yl)methyl]-5-[4-(quinolin-6-yl)phenyl]imidazolidine-2,4-dione (pH and temperature not specified in the publication) [Yu 2010]; 0.0000009 mM for (5R)-5-[(6-methoxy-1-oxo-1,3-dihydro-2H-isoindol-2-yl)methyl]-5-[4-(pyrimidin-5-yl)phenyl]imidazolidine-2,4-dione (pH and temperature not specified in the publication) [Yu 2010]; 0.000001 mM for (5R)-5-[(6-fluoro-1-oxo-1,3-dihydro-2H-isoindol-2-yl)methyl]-5-[4-(pyridin-3-yl)phenyl]imidazolidine-2,4-dione (pH and temperature not specified in the publication) [Yu 2010]; 0.0000012 mM for (5R)-5-[(6-methoxy-1-oxo-1,3-dihydro-2H-isoindol-2-yl)methyl]-5-[4-(pyrazin-2-yl)phenyl]imidazolidine-2,4-dione (pH and temperature not specified in the publication) [Yu 2010]; 0.0000014 mM for (5R)-5-[4-(2-aminopyridin-4-yl)phenyl]-5-[(6-methoxy-1-oxo-1,3-dihydro-2H-isoindol-2-yl)methyl]imidazolidine-2,4-dione (pH and temperature not specified in the publication) [Yu 2010]; 0.000002 mM for (5R)-5-(2',4'-difluorobiphenyl-4-yl)-5-[(6-fluoro-1-oxo-1,3-dihydro-2H-isoindol-2-yl)methyl]imidazolidine-2,4-dione (pH and temperature not specified in the publication) [Yu 2010]; 0.000002 mM for (5R)-5-(4'-chlorobiphenyl-4-yl)-5-[(6-methoxy-1-oxo-1,3-dihydro-2H-isoindol-2-yl)methyl]imidazolidine-2,4-dione (pH and temperature not specified in the publication) [Yu 2010]; 0.000002 mM for (5R)-5-[(6-methoxy-1-oxo-1,3-dihydro-2H-isoindol-2-yl)methyl]-5-[4-(1-methyl-1H-pyrazol-4-yl)phenyl]imidazolidine-2,4-dione (pH and temperature not specified in the publication) [Yu 2010]
Ki in Homo sapiens: 0.000002 mM for (5R)-5-[(6-methoxy-1-oxo-1,3-dihydro-2H-isoindol-2-yl)methyl]-5-[4-(2-methyl-2H-indazol-6-yl)phenyl]imidazolidine-2,4-dione (pH and temperature not specified in the publication) [Yu 2010]; 0.000002 mM for (5R)-5-[(6-methoxy-1-oxo-1,3-dihydro-2H-isoindol-2-yl)methyl]-5-[4'-(1H-pyrazol-3-yl)biphenyl-4-yl]imidazolidine-2,4-dione (pH and temperature not specified in the publication) [Yu 2010]; 0.0000026 mM for (5R)-5-[(6-methoxy-1-oxo-1,3-dihydro-2H-isoindol-2-yl)methyl]-5-[4-(4-methyl-2,5-dioxoimidazolidin-4-yl)phenyl]imidazolidine-2,4-dione (non-preferred name) (pH and temperature not specified in the publication) [Yu 2010]; 0.000003 mM for 5-[4-(cyclopentyloxy)phenyl]-5-[(6-methoxy-1-oxo-1,3-dihydro-2H-isoindol-2-yl)methyl]imidazolidine-2,4-dione (pH and temperature not specified in the publication) [Yu 2010]; 0.000003 mM for 4'-[(4R)-4-[(6-methoxy-1-oxo-1,3-dihydro-2H-isoindol-2-yl)methyl]-2,5-dioxoimidazolidin-4-yl]biphenyl-4-carboxamide (pH and temperature not specified in the publication) [Yu 2010]; 0.000003 mM for (5R)-5-[(6-methoxy-1-oxo-1,3-dihydro-2H-isoindol-2-yl)methyl]-5-[4-(1-methyl-1H-pyrrolo[2,3-c]pyridin-5-yl)phenyl]imidazolidine-2,4-dione (pH and temperature not specified in the publication) [Yu 2010]; 0.000006 mM for 5-[(6-methoxy-1-oxo-1,3-dihydro-2H-isoindol-2-yl)methyl]-5-[4-(morpholin-4-yl)phenyl]imidazolidine-2,4-dione (pH and temperature not specified in the publication) [Yu 2010]; 0.000006 mM for 5-[(6-methoxy-1-oxo-1,3-dihydro-2H-isoindol-2-yl)methyl]-5-[4-(pyrrolidin-1-ylcarbonyl)phenyl]imidazolidine-2,4-dione (pH and temperature not specified in the publication) [Yu 2010]; 0.000006 mM for 5-[(5-methoxy-3-oxo-1,3-dihydro-2H-indazol-2-yl)methyl]-5-phenylimidazolidine-2,4-dione (pH and temperature not specified in the publication) [Yu 2010]; 0.000007 mM for 5-[(6-methoxy-1-oxo-1,3-dihydro-2H-isoindol-2-yl)methyl]-5-[4-(pyridin-4-yloxy)phenyl]imidazolidine-2,4-dione (pH and temperature not specified in the publication) [Yu 2010]; 0.000008 mM for 5-[4-(isoquinolin-7-yloxy)phenyl]-5-[(6-methoxy-1-oxo-1,3-dihydro-2H-isoindol-2-yl)methyl]imidazolidine-2,4-dione (pH and temperature not specified in the publication) [Yu 2010]; 0.000008 mM for 5-[(6-fluoro-1-oxo-1,3-dihydro-2H-isoindol-2-yl)methyl]-5-[4-(2-oxopyrrolidin-1-yl)phenyl]imidazolidine-2,4-dione (pH and temperature not specified in the publication) [Yu 2010]; 0.000009 mM for methyl 4'-[(4R)-4-[(6-methoxy-1-oxo-1,3-dihydro-2H-isoindol-2-yl)methyl]-2,5-dioxoimidazolidin-4-yl]biphenyl-4-carboxylate (pH and temperature not specified in the publication) [Yu 2010]
Ki in Homo sapiens: 0.00001 mM for (5R)-5-[(6-fluoro-1-oxo-1,3-dihydro-2H-isoindol-2-yl)methyl]-5-[2'-(1-methyl-1H-tetrazol-5-yl)biphenyl-4-yl]imidazolidine-2,4-dione (pH and temperature not specified in the publication) [Yu 2010]; 0.000018 mM for (5R)-5-[(6-fluoro-1-oxo-1,3-dihydro-2H-isoindol-2-yl)methyl]-5-[4'-(trifluoromethyl)biphenyl-4-yl]imidazolidine-2,4-dione (pH and temperature not specified in the publication) [Yu 2010]; 0.000027 mM for 5-[(6-fluoro-1-oxo-1,3-dihydro-2H-isoindol-2-yl)methyl]-5-(3-phenoxyphenyl)imidazolidine-2,4-dione (pH and temperature not specified in the publication) [Yu 2010]; 0.000028 mM for (5R)-5-[(6-methoxy-1-oxo-1,3-dihydro-2H-isoindol-2-yl)methyl]-5-[4-(3-phenyl-1,2-oxazol-5-yl)phenyl]imidazolidine-2,4-dione (pH and temperature not specified in the publication) [Yu 2010]; 0.000029 mM for 5-[(6-fluoro-1-oxo-1,3-dihydro-2H-isoindol-2-yl)methyl]-5-(2-phenoxyphenyl)imidazolidine-2,4-dione (pH and temperature not specified in the publication) [Yu 2010]; 0.000031 mM for (5R)-5-[(6-methoxy-1-oxo-1,3-dihydro-2H-isoindol-2-yl)methyl]-5-[3'-(2-methyl-1,3-thiazol-4-yl)biphenyl-4-yl]imidazolidine-2,4-dione (pH and temperature not specified in the publication) [Yu 2010]; inhibition kinetics, overview [Minond 2012]
IC50 in Homo sapiens: 0.009 mM for 4-[[4-(2-butynyloxy)phenyl]sulfonyl]-N-hydroxy-2,2-dimethyl-(3S)-thiomorpholinecarboxamide (IC50: 0.009 mM) [Bergmeier 2004]; 0.11 mM for N(R)-[2-(hydroxyaminocarbonyl)methyl]-4-methylpentanoyl-L-alanine amide (IC50: about 0.11 mM) [Bergmeier 2004]; 0.00007 mM for tumor necrosis factor-alpha-converting enzyme pro domain (inhibition of the tumor necrosis factor-alpha-converting enzyme by its isolated pro domain, IC50: 70 nM) [Gonzales 2004]; 0.000001 mM for 4-(4-but-2-ynylamino-benzenesulfonylmethyl)-piperidine-1,4-dicarboxylic acid 1-diethylamide 4-hydroxyamide (IC50 below 0.000001 mM) [Huang 2007]; 0.0000016 mM for tert-butyl 4-([[4-(but-2-ynylamino)phenyl]sulfonyl]methyl)-4-[(hydroxyamino)-carbonyl]piperidine-1-carboxylate [Huang 2007]; 0.000002 mM for 4-(4-but-2-ynylamino-benzenesulfonylmethyl)-1-(propane-2-sulfonyl)-piperidine-4-carboxylic acid hydroxyamide [Huang 2007]; 0.0000023 mM for 4-(4-but-2-ynylamino-benzenesulfonylmethyl)-1-isobutyryl-piperidine-4-carboxylic acid hydroxyamide [Huang 2007]; 0.0000023 mM for (3S)-4-[[4-(but-2-ynylamino)phenyl]sulfonyl]-N-hydroxy-2,2-dimethylthio-morpholine-3-carboxamide [Huang 2007]; 0.0000025 mM for 4-(4-but-2-ynylamino-benzenesulfonylmethyl)-1-(2-methyl-benzoyl)-piperidine-4-carboxylic acid hydroxyamide [Huang 2007]; 0.0000033 mM for tert-butyl 4-[([4-[but-2-ynyl(methyl)amino]phenyl]sulfonyl)methyl]-4 [(hydroxyamino)carbonyl]piperidine-1-carboxylate [Huang 2007]; 0.0000035 mM for 4-(4-but-2-ynylamino-benzenesulfonylmethyl)-1-(2-methyl-butyryl)-piperidine-4-carboxylic acid hydroxyamide [Huang 2007]; 0.000004 mM for [N-hydroxy-1-(isopropylsulfonyl)-4-[(4-[(1-methylbut-2-yn-1-yl)oxy]phenyl]sulfonyl)-methyl]piperidine-4-carboxamide [Huang 2007]; 0.0000064 mM for 4-(4-but-2-ynylamino-benzenesulfonylmethyl)-1-pyridin-4-ylmethyl-piperidine-4-carboxylic acid hydroxyamide [Huang 2007]; 0.000008 mM for TMI-1 [Huang 2007]; 0.00001 mM for 4-[4-(4-hydroxy-but-2-ynylamino)-benzenesulfonylmethyl]-4-hydroxycarbamoyl-piperidine-1-carboxylic acid tert-butyl ester [Huang 2007]; 0.000027 mM for 4-[([4-[(1,1-dimethylbut-2-yn-1-yl)oxy]phenyl]sulfonyl)methyl]-N-hydroxy-1-(isopropylsulfonyl)piperidine-4-carboxamide [Huang 2007]; 0.000064 mM for 4-(4-but-2-ynylamino-benzenesulfonylmethyl)-piperidine-4-carboxylic acid hydroxyamide [Huang 2007]; 0.000003 mM for N-hydroxy-2-methyl-3-(6-methyl-2-oxo-2H-chromen-3-yl)-propionamide (at 25°C) [Chun 2008]; 0.000005 mM for 2-benzyl-N-hydroxy-3-(6-methyl-2-oxo-2H-chromen-3-yl)-propionamide (at 25°C) [Chun 2008]
IC50 in Homo sapiens: 0.000028 mM for gelastatin hydroxamate (at 25°C) [Chun 2008]; 0.00003 mM for 2-(6-methyl-2-oxo-2H-chromen-3-ylmethyl)-pent-4-enoic acid hydroxyamide (at 25°C) [Chun 2008]; 0.000036 mM for N-hydroxy-2-((6-methoxy-2H-chromen-3-yl)methyl)propanamide (at 25°C) [Chun 2008]; 0.00006 mM for N-hydroxy-3-(6-methyl-2-oxo-2H-chromen-3-yl)propanamide (at 25°C) [Chun 2008]; 0.00011 mM for N-hydroxy-3-(6-methoxy-2-oxo-2H-chromen-3-yl)propanamide (at 25°C) [Chun 2008]; 0.00015 mM for N-hydroxy-3-(2-oxo-2H-chromen-3-yl)propanamide (at 25°C) [Chun 2008]; 0.00055 mM for 3-(6-chloro-2-oxo-2H-chromen-3-yl)-N-hydroxy-propanamide (at 25°C) [Chun 2008]; 0.00084 mM for 3-(6-bromo-2-oxo-2H-chromen-3-yl)-N-hydroxy-propanamide (at 25°C) [Chun 2008]; 0.0124 mM for 3-(6-tert-butyl-2-oxo-2H-chromen-3-yl)-N-hydroxypropanamide (at 25°C) [Chun 2008]; 0.000001 mM for 4-([[4-(but-2-yn-1-yloxy)phenyl]sulfonyl]methyl)-N-hydroxy-1-(morpholin-4-ylsulfonyl)piperidine-4-carboxamide [Condon 2007]; 0.000001 mM for 4-([[4-(but-2-yn-1-yloxy)phenyl]sulfonyl]methyl)-N-hydroxy-1-(pyrrolidin-1-ylsulfonyl)piperidine-4-carboxamide [Condon 2007]; 0.000001 mM for 1-(1H-benzimidazol-2-yl)-4-([[4-(but-2-yn-1-yloxy)phenyl]sulfonyl]methyl)-N-hydroxypiperidine-4-carboxamide (IC50 above 0.000001 mM) [Condon 2007]; 0.000001 mM for cyclohexylmethyl 4-([[4-(but-2-yn-1-yloxy)phenyl]sulfonyl]methyl)-4-(hydroxycarbamoyl)piperidine-1-sulfinate (IC50 above 0.000001 mM) [Condon 2007]; 0.000001 mM for tert-butyl 4-([[4-(but-2-yn-1-yloxy)phenyl]sulfonyl]methyl)-4-(hydroxycarbamoyl)piperidine-1-sulfinate (IC50 above 0.000001 mM) [Condon 2007]; 0.000001 mM for 4-([[4-(but-2-yn-1-yloxy)phenyl]sulfonyl]methyl)-1-[(2,5-dichlorothiophen-3-yl)sulfonyl]-N-hydroxypiperidine-4-carboxamide (IC50 below 0.000001 mM) [Condon 2007]; 0.000001 mM for 4-([[4-(but-2-yn-1-yloxy)phenyl]sulfonyl]methyl)-1-[(2,5-dimethyl-1,3-thiazol-4-yl)sulfonyl]-N-hydroxypiperidine-4-carboxamide (IC50 below 0.000001 mM) [Condon 2007]; 0.000001 mM for 4-([[4-(but-2-yn-1-yloxy)phenyl]sulfonyl]methyl)-1-[(3,5-dimethyl-1H-pyrazol-4-yl)sulfonyl]-N-hydroxypiperidine-4-carboxamide (IC50 below 0.000001 mM) [Condon 2007]; 0.0000011 mM for 1-(1,3-benzoxazol-2-yl)-4-([[4-(but-2-yn-1-yloxy)phenyl]sulfonyl]methyl)-N-hydroxypiperidine-4-carboxamide [Condon 2007]; 0.0000012 mM for 1-ethylpropyl 4-([[4-(but-2-yn-1-yloxy)phenyl]sulfonyl]methyl)-4-(hydroxycarbamoyl)piperidine-1-sulfinate [Condon 2007]; 0.0000012 mM for 4-([[4-(but-2-yn-1-yloxy)phenyl]sulfonyl]methyl)-N-hydroxy-1-(piperidin-1-ylsulfonyl)piperidine-4-carboxamide [Condon 2007]
IC50 in Homo sapiens: 0.0000013 mM for cyclopentyl 4-([[4-(but-2-yn-1-yloxy)phenyl]sulfonyl]methyl)-4-(hydroxycarbamoyl)piperidine-1-sulfinate [Condon 2007]; 0.00000133 mM for 4-([[4-(but-2-yn-1-yloxy)phenyl]sulfonyl]methyl)-N-hydroxy-1-pyridin-2-ylpiperidine-4-carboxamide [Condon 2007]; 0.0000014 mM for 1-methyl-2-morpholin-4-ylethyl 4-([[4-(but-2-yn-1-yloxy)phenyl]sulfonyl]methyl)-4-(hydroxycarbamoyl)piperidine-1-sulfinate [Condon 2007]; 0.0000014 mM for 4-([[4-(but-2-yn-1-yloxy)phenyl]sulfonyl]methyl)-N-hydroxy-1-[[(2R)-2-(hydroxymethyl)pyrrolidin-1-yl]sulfonyl]piperidine-4-carboxamide [Condon 2007]; 0.0000015 mM for 1-[(4-acetylpiperazin-1-yl)sulfonyl]-4-([[4-(but-2-yn-1-yloxy)phenyl]sulfonyl]methyl)-N-hydroxypiperidine-4-carboxamide [Condon 2007]; 0.0000015 mM for 1-methylethyl 4-([[4-(but-2-yn-1-yloxy)phenyl]sulfonyl]methyl)-4-(hydroxycarbamoyl)piperidine-1-sulfinate [Condon 2007]; 0.0000015 mM for 4-([[4-(but-2-yn-1-yloxy)phenyl]sulfonyl]methyl)-N-hydroxy-1-[[(2S)-2-(methoxymethyl)pyrrolidin-1-yl]sulfonyl]piperidine-4-carboxamide [Condon 2007]; 0.0000016 mM for 4-([[4-(but-2-yn-1-yloxy)phenyl]sulfonyl]methyl)-1-[(3,5-dichloropyridin-4-yl)methyl]-N-hydroxypiperidine-4-carboxamide [Condon 2007]; 0.0000016 mM for cyclopropyl 4-([[4-(but-2-yn-1-yloxy)phenyl]sulfonyl]methyl)-4-(hydroxycarbamoyl)piperidine-1-sulfinate [Condon 2007]; 0.0000017 mM for 4-([[4-(but-2-yn-1-yloxy)phenyl]sulfonyl]methyl)-1-[(3,5-dichloropyridin-4-yl)carbonyl]-N-hydroxypiperidine-4-carboxamide [Condon 2007]; 0.0000018 mM for 4-([[4-(but-2-yn-1-yloxy)phenyl]sulfonyl]methyl)-1-(dimethylsulfamoyl)-N-hydroxypiperidine-4-carboxamide [Condon 2007]; 0.000002 mM for pyridin-4-ylmethyl 4-([[4-(but-2-yn-1-yloxy)phenyl]sulfonyl]methyl)-4-(hydroxycarbamoyl)piperidine-1-sulfinate [Condon 2007]; 0.0000022 mM for 2-morpholin-4-ylethyl 4-([[4-(but-2-yn-1-yloxy)phenyl]sulfonyl]methyl)-4-(hydroxycarbamoyl)piperidine-1-sulfinate [Condon 2007]; 0.0000022 mM for 4-([[4-(but-2-yn-1-yloxy)phenyl]sulfonyl]methyl)-1-[(3,5-dimethylisoxazol-4-yl)sulfonyl]-N-hydroxypiperidine-4-carboxamide [Condon 2007]; 0.0000028 mM for cyclohexyl 4-([[4-(but-2-yn-1-yloxy)phenyl]sulfonyl]methyl)-4-(hydroxycarbamoyl)piperidine-1-sulfinate [Condon 2007]; 0.000003 mM for 4-([[4-(but-2-yn-1-yloxy)phenyl]sulfonyl]methyl)-N-hydroxy-1-[(2-methyl-1H-imidazol-4-yl)sulfonyl]piperidine-4-carboxamide [Condon 2007]; 0.0000056 mM for 4-([[4-(but-2-yn-1-yloxy)phenyl]sulfonyl]methyl)-N-hydroxy-1-pyridin-4-ylpiperidine-4-carboxamide [Condon 2007]
IC50 in Homo sapiens: 0.000007 mM for 4-([[4-(but-2-yn-1-yloxy)phenyl]sulfonyl]methyl)-1-[(5-chlorothiophen-2-yl)sulfonyl]-N-hydroxypiperidine-4-carboxamide [Condon 2007]; 0.000041 mM for TAPI-2 (mutant enzyme V353G) [Ingram 2006]; 0.000043 mM for TAPI-2 (wild type enzyme) [Ingram 2006]; 0.00006 mM for JMV 390 (mutant enzyme V353G) [Ingram 2006]; 0.000065 mM for JMV 390 (wild type enzyme) [Ingram 2006]; 0.000001 mM for N-[4-[2-(hydroxyamino)-2-oxoethyl]-1-(methylsulfonyl)piperidin-4-yl]-4-[(2-methylquinolin-4-yl)methoxy]benzamide [Murumkar 2009]; 0.000001 mM for 3-([[4-(2,3-dihydro-1H-cyclopenta[b]quinolin-9-ylmethyl)phenyl]carbonyl]amino)-N-hydroxytetrahydro-2H-pyran-2-carboxamide [Murumkar 2009]; 0.000001 mM for N-hydroxy-4-[([4-[(2-methylquinolin-4-yl)methyl]phenyl]carbonyl)amino]tetrahydro-2H-pyran-4-carboxamide [Murumkar 2009]; 0.000001 mM for 1-but-2-yn-1-yl-N-hydroxy-4-[([4-[(2-methylquinolin-4-yl)methyl]phenyl]carbonyl)amino]pyrrolidine-3-carboxamide [Murumkar 2009]; 0.0000011 mM for 1-(butylsulfonyl)-N-hydroxy-4-[([4-[(2-methylquinolin-4-yl)methyl]phenyl]carbonyl)amino]pyrrolidine-3-carboxamide [Murumkar 2009]; 0.0000012 mM for 3-[([4-[(2,3-dimethylquinolin-4-yl)methyl]phenyl]carbonyl)amino]-N-hydroxytetrahydro-2H-pyran-2-carboxamide [Murumkar 2009]; 0.0000012 mM for N-[1-(4,5-dihydro-1,3-thiazol-2-yl)-4-[2-(hydroxyamino)-2-oxoethyl]piperidin-4-yl]-4-[(2-methylquinolin-4-yl)methoxy]benzamide [Murumkar 2009]; 0.0000012 mM for 3-[[(4-[[2-(dimethylamino)quinolin-4-yl]methyl]phenyl)carbonyl]amino]-N-hydroxytetrahydro-2H-pyran-2-carboxamide [Murumkar 2009]; 0.0000012 mM for N-[4-[2-(hydroxyamino)-2-oxoethyl]-1-(2-methylpropanoyl)piperidin-4-yl]-4-[(2-methylquinolin-4-yl)methoxy]benzamide [Murumkar 2009]; 0.0000012 mM for N-[4-[2-(hydroxyamino)-2-oxoethyl]-1-[2-(methylsulfonyl)ethyl]piperidin-4-yl]-4-[(2-methylquinolin-4-yl)methoxy]benzamide [Murumkar 2009]; 0.0000013 mM for 3-[([4-[(2-cyclopropylquinolin-4-yl)methyl]phenyl]carbonyl)amino]-N-hydroxytetrahydro-2H-pyran-2-carboxamide [Murumkar 2009]; 0.0000013 mM for tert-butyl 3-(hydroxycarbamoyl)-4-[([4-[(2-methylquinolin-4-yl)oxy]phenyl]carbonyl)amino]pyrrolidine-1-carboxylate [Murumkar 2009]; 0.0000013 mM for 3-([[4-(2,3-dihydrofuro[2,3-b]quinolin-4-ylmethyl)phenyl]carbonyl]amino)-N-hydroxytetrahydro-2H-pyran-2-carboxamide [Murumkar 2009]; 0.0000014 mM for N-[4-[2-(hydroxyamino)-2-oxoethyl]tetrahydro-2H-pyran-4-yl]-4-[(2-methylquinolin-4-yl)methoxy]benzamide [Murumkar 2009]; 0.0000014 mM for N-[1-[2-(ethylsulfonyl)ethyl]-4-[2-(hydroxyamino)-2-oxoethyl]piperidin-4-yl]-4-[(2-methylquinolin-4-yl)methoxy]benzamide [Murumkar 2009]
IC50 in Homo sapiens: 0.0000015 mM for 1-(2,2-dimethylpropanoyl)-N-hydroxy-4-[([4-[(2-methylquinolin-4-yl)methyl]phenyl]carbonyl)amino]pyrrolidine-3-carboxamide [Murumkar 2009]; 0.0000015 mM for N-hydroxy-3-[([4-[(3-methylquinolin-4-yl)methyl]phenyl]carbonyl)amino]tetrahydro-2H-pyran-2-carboxamide [Murumkar 2009]; 0.0000016 mM for N-hydroxy-3-[([4-[(2-morpholin-4-ylquinolin-4-yl)methyl]phenyl]carbonyl)amino]tetrahydro-2H-pyran-2-carboxamide [Murumkar 2009]; 0.0000016 mM for 1-(2,2-dimethylpropyl)-N-hydroxy-4-[([4-[(2-methylquinolin-4-yl)methyl]phenyl]carbonyl)amino]pyrrolidine-3-carboxamide [Murumkar 2009]; 0.0000016 mM for N-hydroxy-1-(2-methylpropyl)-4-[([4-[(2-methylquinolin-4-yl)methyl]phenyl]carbonyl)amino]pyrrolidine-3-carboxamide [Murumkar 2009]; 0.0000017 mM for 3-[([4-[(2-ethylquinolin-4-yl)methyl]phenyl]carbonyl)amino]-N-hydroxytetrahydro-2H-pyran-2-carboxamide [Murumkar 2009]; 0.0000018 mM for N-[2-(hydroxycarbamoyl)cyclopentyl]-4-[(2-methylquinolin-4-yl)methyl]benzamide [Murumkar 2009]; 0.0000019 mM for N-[4-[2-(hydroxyamino)-2-oxoethyl]-1-phenylpiperidin-4-yl]-4-[(2-methylquinolin-4-yl)methoxy]benzamide [Murumkar 2009]; 0.0000019 mM for N-hydroxy-4-[[([4-[(2-methylquinolin-4-yl)methoxy]phenyl]carbonyl)amino]methyl]-1-(methylsulfonyl)piperidine-4-carboxamide [Murumkar 2009]; 0.0000019 mM for N-[1-(3,3-dimethylbutanoyl)-4-[2-(hydroxyamino)-2-oxoethyl]piperidin-4-yl]-4-[(2-methylquinolin-4-yl)methoxy]benzamide [Murumkar 2009]; 0.0000019 mM for N-[1-acetyl-4-[2-(hydroxyamino)-2-oxoethyl]piperidin-4-yl]-4-[(2-methylquinolin-4-yl)methoxy]benzamide [Murumkar 2009]; 0.0000019 mM for tert-butyl 3-[4-[2-(hydroxyamino)-2-oxoethyl]-4-[([4-[(2-methylquinolin-4-yl)methoxy]phenyl]carbonyl)amino]piperidin-1-yl]propanoate [Murumkar 2009]; 0.000002 mM for N-[4-[2-(hydroxyamino)-2-oxoethyl]-1-propylpiperidin-4-yl]-4-[(2-methylquinolin-4-yl)methoxy]benzamide [Murumkar 2009]; 0.000002 mM for N-hydroxy-4-[([4-[(2-methylquinolin-4-yl)methyl]phenyl]carbonyl)amino]tetrahydrofuran-3-carboxamide [Murumkar 2009]; 0.0000021 mM for N-[1-(2,2-dimethylpropanoyl)-4-[2-(hydroxyamino)-2-oxoethyl]piperidin-4-yl]-4-[(2-methylquinolin-4-yl)methoxy]benzamide [Murumkar 2009]; 0.0000022 mM for N-[1-ethyl-4-[2-(hydroxyamino)-2-oxoethyl]piperidin-4-yl]-4-[(2-methylquinolin-4-yl)methoxy]benzamide [Murumkar 2009]; 0.0000022 mM for N-hydroxy-3-[[(4-[[2-(trifluoromethyl)quinolin-4-yl]methyl]phenyl)carbonyl]amino]tetrahydro-2H-pyran-2-carboxamide [Murumkar 2009]; 0.0000022 mM for N-[4-[2-(hydroxyamino)-2-oxoethyl]-1-(3-methylbutanoyl)piperidin-4-yl]-4-[(2-methylquinolin-4-yl)methoxy]benzamide [Murumkar 2009]

References:
[Milla 1999] Milla, M.E.; Leesnitzer, M.A.; Moss, M.L.; Clay, W.C.; Carter, H.L.; Miller, A.B.; Su, J.L.; Lambert, M.H.; Willard, D.H.; Sheeley, D.M.; Kost, T.A.; Burkhart, W.; Moyer, M.; Blackburn, R.K.; Pahel, G.L.; Mitchell, J.L.; Hoffman, C.R.; Becherer, J.D. Specific sequence elements are required for the expression of functional tumor necrosis factor-alpha-converting enzyme (TACE) (1999), J. Biol. Chem., 274, 30563-30570.
[Bergmeier 2004] Bergmeier, W.; Piffath, C.L.; Cheng, G.; Dole, V.S.; Zhang, Y.; von Andrian, U.H.; Wagner, D.D. Tumor necrosis factor-alpha-converting enzyme (ADAM17) mediates GPIba shedding from platelets in vitro and in vivo (2004), Circ. Res., 95, 677-683.
[Gonzales 2004] Gonzales, P.E.; Solomon, A.; Miller, A.B.; Leesnitzer, M.A.; Sagi, I.; Milla, M.E. Inhibition of the tumor necrosis factor-alpha-converting enzyme by its pro domain (2004), J. Biol. Chem., 279, 31638-31645.
[Huang 2007] Huang, A.; Joseph-McCarthy, D.; Lovering, F.; Sun, L.; Wang, W.; Xu, W.; Zhu, Y.; Cui, J.; Zhang, Y.; Levin, J.I. Structure-based design of TACE selective inhibitors: Manipulations in the S1-S3 pocket (2007), Bioorg. Med. Chem., 15, 6170-6181.
[Chun 2008] Chun, K.; Park, S.; Kim, H.M.; Choi, Y.; Kim, M.; Park, C.; Joe, B.; Chun, T.G.; Choi, H.; Lee, H.; Hong, S.H.; Kim, M.S.; Nam, K.; Han, G. Chromen-based TNF-alpha converting enzyme (TACE) inhibitors: Design, synthesis, and biological evaluation (2008), Bioorg. Med. Chem., 16, 530-535.
[Condon 2007] Condon, J.S.; Joseph-McCarthy, D.; Levin, J.I.; Lombart, H.; Lovering, F.E.; Sun, L.; Wang, W.; Xu, W.; Zhang, Y. Identification of potent and selective TACE inhibitors via the S1 pocket (2007), Bioorg. Med. Chem. Lett., 17, 34-39.
[Ingram 2006] Ingram, R.N.; Orth, P.; Strickland, C.L.; Le, H.V.; Madison, V.; Beyer, B.M. Stabilization of the autoproteolysis of TNF-alpha converting enzyme (TACE) results in a novel crystal form suitable for structure-based drug design studies (2006), Protein Eng., 19, 155-161.
[Mazzola 2008] Mazzola, R.D.; Zhu, Z.; Sinning, L.; McKittrick, B.; Lavey, B.; Spitler, J.; Kozlowski, J.; Neng-Yang, S.; Zhou, G.; Guo, Z.; Orth, P.; Madison, V.; Sun, J.; Lundell, D.; Niu, X. Discovery of novel hydroxamates as highly potent tumor necrosis factor-alpha converting enzyme inhibitors, Part II Optimization of the S3 pocket (2008), Bioorg. Med. Chem. Lett., 18, 5809-5814.
[Murumkar 2009] Murumkar, P.R.; Gupta, S.D.; Zambre, V.P.; Giridhar, R.; Yadav, M.R. Development of predictive 3D-QSAR CoMFA and CoMSIA models for beta-aminohydroxamic acid-derived tumor necrosis factor-alpha converting enzyme inhibitors (2009), Chem. Biol. Drug Des., 73, 97-107.
[Zhu 2008] Zhu, Z.; Mazzola, R.; Sinning, L.; McKittrick, B.; Niu, X.; Lundell, D.; Sun, J.; Orth, P.; Guo, Z.; Madison, V.; Ingram, R.; Beyer, B.M. Discovery of novel hydroxamates as highly potent tumor necrosis factor-alpha converting enzyme inhibitors: Part I--discovery of two binding modes (2008), J. Med. Chem., 51, 725-736.
[Yu 2010] Yu, W.; Tong, L.; Kim, S.; Wong, M.; Chen, L.; Yang, D.; Shankar, B.; Lavey, B.; Zhou, G.; Kosinski, A.; Rizvi, R.; Li, D.; Feltz, R.; Piwinski, J.; Rosner, K.; Shih, N.; Siddiqui, M.; Guo, Z.; Orth, P.; Shah, H.; Sun, J.; Umland, S.; Lundell, D.; Niu, X. Biaryl substituted hydantoin compounds as TACE inhibitors (2010), Bioorg. Med. Chem. Lett., 20, 5286-5289.
[Minond 2012] Minond, D.; Cudic, M.; Bionda, N.; Giulianotti, M.; Maida, L.; Houghten, R.; Fields, G. Discovery of novel inhibitors of a disintegrin and metalloprotease 17 (ADAM17) using glycosylated and non-glycosylated substrates (2012), J. Biol. Chem., 287, 36473-36487.
[Knapinska 2015] Knapinska, A.M.; Dreymuller, D.; Ludwig, A.; Smith, L.; Golubkov, V.; Sohail, A.; Fridman, R.; Giulianotti, M.; LaVoi, T.M.; Houghten, R.A.; Fields, G.B.; Minond, D. SAR studies of exosite-binding substrate-selective inhibitors of a disintegrin and metalloprotease 17 (ADAM17) and application as selective in vitro probes (2015), J. Med. Chem., 58, 5808-5824 .
[Udechukwu 2017] Udechukwu, M.; Tsopmo, A.; Mawhinney, H.; He, R.; Kienesberger, P.; Udenigwe, C. Inhibition of ADAM17/TACE activity by zinc-chelating rye secalin-derived tripeptides and analogues (2017), RSC Adv., 7, 26361-26369 .